MNXR178152: Glutaryl-CoA dehydrogenase

Reaction: glutaryl-CoA + Acceptor = (2E)-butenoyl-CoA + CO2 + a reduced two electron carrier
Not balanced or not checked.
Compounds:
- glutaryl-CoA (MNXM1104451; chebi:57378), C26H37N7O19P3S, charge -5, SMILES CC(C)(COP(=O)([O-])OP(=O)([O-])OC[C@H]1O[C@@H](N2C=NC3=C2N=CN=C3N)[C@H](O)[C@@H]1OP(=O)([O-])[O-])[C@@H](O)C(=O)NCCC(=O)NCCSC(=O)CCCC(=O)[O-]
- Acceptor (MNXM8975; keggC:C00028)
- (2E)-butenoyl-CoA (MNXM1363936; chebi:57332), C25H36N7O17P3S, charge -4, SMILES C/C=C/C(=O)SCCNC(=O)CCNC(=O)[C@H](O)C(C)(C)COP(=O)([O-])OP(=O)([O-])OC[C@H]1O[C@@H](N2C=NC3=C2N=CN=C3N)[C@H](O)[C@@H]1OP(=O)([O-])[O-]
- CO2 (MNXM13; chebi:16526), CO2, charge 0, SMILES O=C=O
- a reduced two electron carrier (MNXM36; metacycM:Donor-H2), H4*, charge 0, SMILES [H][*]([H])([H])[H]
EC numbers: 1.3.99.7 (Transferred entry: 1.3.8.6)

The same reaction in each source database:
- ModelSEED rxn27890 (Glutaryl-CoA dehydrogenase; GLUTARYL-COA-DEHYDROGENASE-RXN.m): Glutaryl-CoA + Acceptor = CO2 + Crotonyl-CoA + Donor-H2
